Regulon: NorR regulon
Organism: Shewanella sp MR-4
Source: RegPrecise 3
Regulator type: Transcription factor
Regulation mode: activator (repressor)
Size: 2 genes in 2 operons
Method: comparative genomics reconstruction; positions are relative to the first gene's start codon
Biological process: Nitrosative stress response
Effector: Nitric oxide
Regulator family: Fis
Regulator locus tag: Shewmr4_3090
Regulog: NorR - Shewanellaceae

Regulated operons:
Operon norB
  Sites: CATTGTGTTATCGACATTC at -203 (score 4); AGCTGTCACAAAGACAATA at -174 (score 4.5); AACTGTCATATCGACAATA at -156 (score 5.4); CAGTATCAAAAAGACAATT at -131 (score 4.6); ACGTATCAAAATGACGTTG at -33 (score 3.6)
  norB (Shewmr4_3089): Nitric-oxide reductase (EC 1.7.99.7), quinol-dependent
Operon norR
  Sites: AGGTGTCGTTTAGGCACCT at -167 (score 3.7); CTGTGTCAATATAACAATC at -58 (score 4.6)
  norR (Shewmr4_3090): anaerobic nitric oxide reductase transcription regulator, Fis family
